MNXR169143: reaction in the MetaNetX namespace

Reaction: N(omega)-methyl-L-arginyl-[protein] (MNXM1090407) + S-adenosyl-L-methionine (MNXM1363767) = N(omega),N(omega)'-dimethyl-L-arginyl-[protein] (MNXM1090409) + S-adenosyl-L-homocysteine (MNXM1102167)
Not balanced or not checked.

The same reaction in each source database:
- Rhea 48112: N(omega)-methyl-L-arginyl-[protein] + S-adenosyl-L-methionine = N(omega),N(omega)'-dimethyl-L-arginyl-[protein] + S-adenosyl-L-homocysteine + H(+)
